# ciliary neurotrophic factor receptor
KEGG ortholog K05059
Symbol: CNTFR

[Pathways]
  Cytokine-cytokine receptor interaction (map04060)
  JAK-STAT signaling pathway (map04630)

[Functional classification]
  KEGG Orthology (KO) > Brite Hierarchies > Protein families: signaling and cellular processes > Cytokine receptors
  KEGG Orthology (KO) > Brite Hierarchies > Protein families: signaling and cellular processes > Glycosylphosphatidylinositol (GPI)-anchored proteins
  Cytokine receptors > Interleukin receptor families > IL6/12 receptor family
  Glycosylphosphatidylinositol (GPI)-anchored proteins > Receptors

[Genes in model organisms]
  Homo sapiens (human): CNTFR
  Mus musculus (house mouse): Cntfr
  Rattus norvegicus (rat): Cntfr
  Danio rerio (zebrafish): cntfr

[References]
  Davis S et al. The receptor for ciliary neurotrophic factor. Science 253:59-63 (1991) PMID:1648265
